Thiamine diphosphate biosynthesis in Prochlorococcus marinus (strain NATL2A)

Class: Cofactor biosynthesis

Member: Phosphomethylpyrimidine synthase, gene thiC (PMN2A_1188), UniProt Q46IK0, EC 4.1.99.17
  5-amino-1-(5-phospho-beta-D-ribosyl)imidazole + S-adenosyl-L-methionine = 4-amino-2-methyl-5-(phosphooxymethyl)pyrimidine + CO + 5'-deoxyadenosine + formate + L-methionine + 3 H(+) [RHEA:24840]
  Cofactors: [4Fe-4S] cluster
  Function: Catalyzes the synthesis of the hydroxymethylpyrimidine phosphate (HMP-P) moiety of thiamine from aminoimidazole ribotide (AIR) in a radical S-adenosyl-L-methionine (SAM)-dependent reaction.
  Evidence for the pathway: by sequence model
Member: Thiazole synthase, gene thiG (PMN2A_1262), UniProt Q46IC6, EC 2.8.1.10
  [ThiS sulfur-carrier protein]-C-terminal-Gly-aminoethanethioate + 2-iminoacetate + 1-deoxy-D-xylulose 5-phosphate = [ThiS sulfur-carrier protein]-C-terminal Gly-Gly + 2-[(2R,5Z)-2-carboxy-4-methylthiazol-5(2H)-ylidene]ethyl phosphate + 2 H2O + H(+) [RHEA:26297]
  Location: Cytoplasm
  Function: Catalyzes the rearrangement of 1-deoxy-D-xylulose 5-phosphate (DXP) to produce the thiazole phosphate moiety of thiamine. Sulfur is provided by the thiocarboxylate moiety of the carrier protein ThiS. In vitro, sulfur can be provided by H(2)S.
  Evidence for the pathway: by sequence model
